Text mining of the figure suggests these Homo sapiens genes: CDC42, RAC1, LIMK1, PAK1, RHOA
Text mining of the figure suggests these Mus musculus genes: Cdc42, Rac1, Limk1, Pak1, Rhoa

Caption: Rho GTPases in spine morphogenesis. A thin, immature spine can stabilize using synaptic potentiation and Rac1/Cdc42 signaling. Using the downstream signaling and actin effectors, both Rac1 and Cdc42 can stabilize an immature spine resulting in a mature mushroom-shaped spine. The RhoA and synaptic depression do the opposite. The RhoA signaling pathway, along with ROCK, can destabilize the spine and give it a filopodia shape. (Rac1: Ras-related C3 botulinum toxin substrate 1, Cdc42: Cell division control protein 42 homolog, RhoA: Ras homolog gene family, member A, PAK1: p21-activated kinase 1, LIMK1: LIM domain kinase 1, ROCK: Rho-associated, coiled-coil-containing protein kinase).
Paper: Rho GTPases in the Amygdala—A Switch for Fears?. Tasnuva Sarowar, et al. Cells. 2020 Sep;9(9):1972. PMC7563696, F3
Pathway figure: Rho GTPases in spine morphogenesis
